methylsalicylate degradation

Organisms with evidence: Pseudomonas reinekei
Source: MetaCyc

Reactions in order:
1. 5-methylsalicylate + oxygen + NADH + 2 H+ => 4-methylcatechol + CO2 + H2O + NAD+ (EC 1.14.13.1; RXN-10079)
   enzyme: 5-methylsalicylate 1-hydroxylase [Pseudomonas reinekei], encoded by salA (Q0VH44)
2. 4-methylsalicylate + oxygen + NADH + 2 H+ => 4-methylcatechol + CO2 + H2O + NAD+ (EC 1.14.13.1; RXN-10078)
   enzyme: 4-methylsalicylate 1-hydroxylase [Pseudomonas reinekei], encoded by salA (Q0VH44)

Genes (1): salA

Identifier: PWY-6184
Pathway class: Aromatic Compound Degradation
Expected taxonomic range: Bacteria
